Mitochondrial DNA Supplementation of Oocytes Has Downstream Effects on the Transcriptional Profiles of Sus scrofa Adult Tissues with High mtDNA Copy Number
Mitochondrial DNA Supplementation of Oocytes Has Downstream Effects on the Transcriptional Profiles of Sus scrofa Adult Tissues with High mtDNA Copy Number. Takashi Okada, et al. Int J Mol Sci. 2023 Apr;24(8):7545. PMC10140937, F3

Functional pathway enrichment analysis displaying gene ontology (GO) biological process term networks. (A) The largest network associated with immune response, interferon signalling, and coagulation found in differentially expressed genes (DEGs) identified in brain tissue from mtDNA-supplemented and control pigs; (B) the largest network associated with fatty acid, acyl-CoA, monosaccharide metabolic processes (top) and mitochondrial protein transport related network (bottom) identified from heart DEGs between mtDNA-supplemented and control tissues; and (C) the largest network associated with morphogenesis and development for tissues and organs found in liver DEGs between mtDNA-supplemented and control tissues. GO terms with related function were grouped by Cytoscape auto-annotation function, and group annotation titles were given automatically or manually. Each circle represents an individual GO term, and the colour and size of a circle indicate the level of significance by pathway enrichment analysis and the number of genes associated with the GO term, respectively.
